Relations of Homo sapiens EIF1AX in Comparative Toxicogenomics Database, through Pathway Commons

EIF1AX is affected by 2,2',4,4'-Tetrabromodiphenyl ether [PMID 31675489]; 2,4,6-tribromophenol [PMID 31675489]; 2,4-dibromophenyl 2,4,6-tribromophenyl ether [PMID 31675489]; 3,3',4,4',5-pentachlorobiphenyl [PMID 21703328]; 3,3',5,5'-tetrabromobisphenol A [PMID 31675489]; Bisphenol B [PMID 34186270]; CH-223191 [PMID 29704546]; Copper [PMID 20971185]; Delta(9)-tetrahydrocannabinol [PMID 18454173]; Gold [PMID 25523186]; Lactic Acid [PMID 30851411]; N-Acetyl-S-(1,2-dichlorovinyl)-cysteine [PMID 16844155]; Resveratrol [PMID 23557933]; aflatoxin B1 [PMID 27153756]; all-trans-retinoic acid [PMID 33167477]; antimycin A [PMID 33512557]; aristolochic acid A [PMID 33212167]; benzo[a]pyrene [PMID 20064835, 21632981, 27901495]; benzo[a]pyrene diol epoxide I [PMID 26238291]; bisphenol A [PMID 31675489]; bisphenol F [PMID 34186270]; carbamazepine [PMID 24752500]; cisplatin [PMID 21858171, 27594783]; cobalt dichloride [PMID 16622835, 19320972]; copper(II) sulfate [PMID 19549813].
EIF1AX is affected by cyclophosphamide [PMID 16322899]; cyclosporin A [PMID 20106945, 25562108]; decabromodiphenyl ether [PMID 31675489]; diclofenac [PMID 24752500]; doxorubicin [PMID 16322899]; formaldehyde [PMID 23649840]; hydrogen peroxide [PMID 21179406]; indometacin [PMID 16984733]; ivermectin [PMID 32959892]; methyl methanesulfonate [PMID 23649840]; nickel dichloride [PMID 17312168]; nickel sulfate [PMID 18651567]; piroxicam [PMID 21858171]; ribonucleotide; tebufenpyrad [PMID 33512557]; valproic acid [PMID 23179753, 29154799].